MNXR170083: membrane dipeptidase

Reaction: glycine (MNXM29) + (13R)-S-cysteinyl-(14S)-hydroxy-(4Z,7Z,9E,11E,16Z,19Z)-docosahexaenoate (MNXM745243) = (13R)-S-cysteinylglycyl-(14S)-hydroxy-(4Z,7Z,9E,11E,16Z,19Z)-docosahexaenoate (MNXM745242) + H2O (WATER)
Mass and charge balanced.
EC numbers: 3.4.13.19 (membrane dipeptidase)

The same reaction in each source database:
- MetaCyc RXN-23015: MCTR2 + H2O => MCTR3 + glycine
- Rhea 53540: (13R)-S-cysteinylglycyl-(14S)-hydroxy-(4Z,7Z,9E,11E,16Z,19Z)-docosahexaenoate + H2O = (13R)-S-cysteinyl-(14S)-hydroxy-(4Z,7Z,9E,11E,16Z,19Z)-docosahexaenoate + glycine
